Pathway figure: A proposed catalytic cycle
Paper: Catalytic enantioselective oxidative coupling of saturated ethers with carboxylic acid derivatives. Gang Wang, et al. Nat Commun. 2019;10:559. PMC6362111, F7

Caption: A proposed catalytic cycle. The possible reaction pathway based on our studies and previous literature
